# Acyl-CoA thioesterases
Organism: Homo sapiens
Source: HGNC, mainclass

Members (10):
ACOT1, ACOT11, ACOT12, ACOT13, ACOT2, ACOT4, ACOT6, ACOT7, ACOT8, ACOT9